5-carbamimidamido-2-iminopentanoate (cpd33739) in ModelSEED biochemistry

formula C6H13N4O2, charge 1, mass 173.194; SMILES NC(N)=[NH+]CCCC(=[NH2+])C(=O)[O-]; InChIKey YWGYOCPWFDUKSA-UHFFFAOYSA-O

Synonyms: 5-{[ammonio(imino)methyl]amino}-2-iminiopentanoate; iminoarginine

MetaCyc CPD-17095; ChEBI 83439

Formed in:
- NH3 + 2-Oxo-5-guanidinopentanoate => H2O + 5-carbamimidamido-2-iminopentanoate (rxn42187)
- D-Arginine + Acceptor <=> Donor-H2 + 5-carbamimidamido-2-iminopentanoate (rxn42871)
- D-Arginine + Sulfur-Acceptors <=> 2 H+ + Donor-H2 + 5-carbamimidamido-2-iminopentanoate (rxn51754)